Olfr33 (MGI:MGI:109302)
Organism: Mus musculus
Type: Gene Ontology causal activity model

Annotated activities:
- Or51a39 acts causally upstream of or within sensory perception of smell [PMID 14611657]
- Or51a39 acts causally upstream of or within G protein-coupled receptor signaling pathway [PMID 14611657]
- Or51a39 has olfactory receptor activity [PMID 14611657]
Other statements:
- Or51a39 (located in membrane) [PMID 14611657]